RPL39: pathway-derived functional interactions
Reactome functional interaction network. Organism: Homo sapiens.

RPL39 acts on [catalysis, same complex, shared input] EEF1A1.
RPL39 acts on [catalysis] EIF2S1, EIF2S2, EIF2S3.
RPL39 acts on and is acted on by [catalysis, same complex, shared input] FAU, RPL10, RPL10A, RPL11, RPL12, RPL13, RPL13A, RPL14, RPL15, RPL17, RPL18, RPL18A, RPL19, RPL21, RPL22, RPL23, RPL23A, RPL24, RPL26, RPL27, RPL27A, RPL28, RPL29, RPL3, RPL30, RPL31, RPL32, RPL34, RPL35, RPL35A, RPL36, RPL36A, RPL37, RPL37A, RPL38, RPL4, RPL41, RPL5, RPL6, RPL7, RPL7A, RPL8, RPL9, RPLP0, RPLP1, RPLP2, RPS10, RPS11, RPS12, RPS13, RPS14, RPS15, RPS15A, RPS16, RPS17, RPS18, RPS19, RPS2, RPS20, RPS21, RPS23, RPS24, RPS25, RPS26, RPS27, RPS27A, RPS28, RPS29, RPS3, RPS3A, RPS4X, RPS4Y1, RPS5, RPS6, RPS7, RPS8, RPS9, RPSA, UBA52.
RPL39 is acted on by [activation] DNAJC3, GRSF1.
RPL39 is acted on by [catalysis, same complex, shared input] SECISBP2.
RPL39 is acted on by [catalysis] SEC11A, SEC11C, SPCS1, SPCS2, SPCS3.
RPL39 is functionally linked, without direction, to [same complex, shared input] CASC3, DDOST, EEFSEC, EIF4A3, EIF4G1, EIF5B, ETF1, GSPT1, GSPT2, IMPACT, MAGOH, MAGOHB, NCBP1, NCBP2, PABPC1, PPP2CA, PPP2R1A, PPP2R2A, RBM8A, RNPS1, RPN1, RPN2, SEC61B, SEC61G, SMG1, SMG5, SMG6, SMG7, SMG8, SMG9, SRP14, SRP19, SRP54, SRP68, SRP72, SRP9, SRPRA, SRPRB, SSR1, SSR2, SSR3, SSR4, TRAM1, UPF1, UPF2, UPF3A, UPF3B.
RPL39 is functionally linked, without direction, to [same complex] EIF2AK4, GCN1.
RPL39 is functionally linked, without direction, to [shared input] DCP1A, EEF2, EIF1AX, PNRC2.